superpathway of flavones and derivatives biosynthesis (part 2 of 3)

Organisms with evidence: Arabidopsis thaliana
Source: PlantCyc 17.0

Reaction steps (part 2 of 3):
3. quercetin-3-O-β-D-glucoside + UDP-α-D-glucose => quercetin-3-gentiobioside + UDP (EC 2.4.1; RXN-13797)
   enzyme: quercetin-3-O-glucoside 1,6-glucosyltransferase [Catharanthus roseus], gene not recorded (protein curcumin glucoside 1,6-glucosyltransferase); activated by (-)-methyl jasmonate; evidence: PMID 17940060. Note: A UDP-α-D-glucose dependent curcumin glucoside 1,6-glucosyltransferase (UCGGT) was identified, purified and catalytically characterized from methyl jasmonate treated cultured cells of Catharanthus roseus. The UCGGT transferred β-D-glucose with strict regioselectivity (1->6) to various flavonoid glucosides, hence biosynthesizing the respective gentioside derivatives. When curcumin monoglucoside was provided as substrate UCGGT was able to catalyze the in vitro formation of curcumin 4'-O-β-D-gentiobioside. In the case of curcumin diglucoside as substrate UCGGT catalyzed the sequential, regioselective 1->6 addition of β-D-glucose to the 4'-positioned glucose (A-ring) and the 4"-positioned glucose (B-ring) forming curcumin 4'-O-β-D-gentiobiosyl 4''-O-β-D-glucoside and curcumin 4',4''-O-β-D-digentiobioside, respectively. In addition, UCGGT catalyzed the corresponding gentiobioside formation of flavonol and flavone glucosides. The preferred activated sugar donor for the curcumin glucoside 1,6-glucosyltransferase was UDP-α-D-glucose but the enzyme also exhibited a relative activity of 26% towards UDP-α-D-galactose.
   enzyme: quercetin-3-O-glucoside 1,6-glucosyltransferase [Catharanthus roseus], encoded by UGT3; activated by (-)-methyl jasmonate; evidence: PMID 19561332. Note: The cDNA encoding a flavonoid glucoside 1,6-glucosyltransferase was identified from a cDNA library of methyl jasmonate induced Catharanthus roseus cultured cells. The cDNA was expressed in Escherichia coli, purified and characterized with regard to molecular function and catalytic properties. The flavonoid glucoside 1,6-glucosyltransferase (UGT3) was able to catalyze the sequential sugar chain elongation of quercetin-3-glucoside to yield, over time, quercetin-3-gentiobioside, quercetin-3-gentiotrioside and quercetin-3-gentiotetraside. UGT3 only exhibited activity with β-D-glucose and catalyzed the 1,6-addition of β-D-glucose to another β-D-glucose molecule, hence forming gentiosides of varying length. The enzyme did not work on aglycones but accepted a broader spectrum of glucosylated phenolics including flavonole, flavone, isoflavone, polyketide and lignans. It appears that with regard to turnover efficiency (Kcat) the number of hydroxyl groups on ring B influences the enzyme activity. The glucosidic conversion of flavonoids with single 4'-OH groups on the B-ring was more efficient than with flavonoids possessing multiple hydroxyl groups. These results indicate that UGT3 recognizes both aglycone and glycone structure of potential substrates. A homology-based model structure of UGT3 docked with quercetin-3-glucoside and β-D-glucose indicated the importance of His125 and Asn206 for providing a wide enough pocket for the flavonoid glucosides to bind. His125 was also involved in the acceptor stabilization in the active center. UGT3 transcripts were only detected in leaves of Catharanthus roseus. The in vivo function of UGT3 as flavonoid glucosyltransferase remains to be shown as flavonoid gentiosides have not yet been reported from Catharanthus indicating another or additional function of the glucosyltransferase in xenobitics detoxification.
4. quercetin-3-gentiobioside + UDP-β-L-rhamnose => quercetin 3-O-gentiobioside-7-O-rhamnoside + UDP + H+ (EC 2.4.1; RXN-14012)
   enzyme: quercetin 3-gentiobioside 7-O-rhamnosyltransferase [Arabidopsis thaliana], encoded by UGT89C1 (AT1G06000); evidence: PMID 17314094. Note: Utilizing transcriptome coexpression analysis comparing the correlation of the expression of known flavonoid biosynthetic genes with candidate genes a potential glycosyltransferase gene was identified in Arabidopsis thaliana. The gene (UGT89C1/At1g06000) encoded a flavonol 7-O-rhamnosyltransferase which exclusively rhamnosylated the 7-position of flavonol mono- and diglucosides and could only utilize UDP-β-L-rhamnose as sugar donor. The molecular function of the flavonol 7-O-rhamnosyltransferase was confirmed through T-DNA mutants with an transcriptional blocked UGT89C1. The metabolic profile of the knock-out mutant lacked all typical rhamnosylated compounds usually dominating the Arabidopsis wildtyp. The full length cDNA encoding the flavonol 7-O-rhamnosyltransferase was recombinant expressed in Escherichia coli and characterized in terms of catalytic properties. The flavonol 7-O-rhamnosyltransferase was able to catalyze the formation of kaempferol-3-rhamnoside-7-rhamnoside from kaempferol-3-rhamnoside, kaempferol-3-glucoside-7-rhamnoside from kaempferol-3-glucoside, kaempferol-3-O-gentiobioside-7-O-rhamnoside from kaempferol-3-gentiobioside and kaempferol 3-O-rhamnosyl(1->2)glucoside-7-O-rhamnoside from kaempferol 3-O-β-D-glucosyl-(1->2)-glucoside. When quercetin mono- and diglucosides were used as substrates the flavonol 7-O-rhamnosyltransferase converted with lower efficiency quercetin 3-O-rhamnoside to quercetin-3-rhamnoside-7-rhamnoside and with high efficiency quercetin-3-glucoside to quercetin-3-O-glucoside-7-O-rhamnoside, quercetin 3-O-sophoroside to quercetin 3-O-rhamnosyl(1->2)glucoside-7-O-rhamnoside and quercetin-3-gentiobioside to quercetin 3-O-gentiobioside-7-O-rhamnoside. The flavonol 7-O-rhamnosyltransferase was highly expressed in floral buds but showed only a low expression in roots, stems and siliques. Whereas the kaempferol glycosides dominated in leaves, quercetin glycosides were more abundant in floral buds and flowers.
5. quercetin-3-O-β-D-glucoside + UDP-α-D-glucose => quercetin 3-O-β-D-glucosyl-(1->2)-β-D-glucoside + UDP (EC 2.4.1.239; RXN-14000)
   enzyme: quercetin 3-O-glucoside 2"-glucosyltransferase [Pisum sativum], gene not recorded; inhibited by UDP (allosteric); evidence: PMID 160697, 6462109. Note: Glucosyltransferases involved in the production of flavonol triglucoside have been identified in crude enzyme extracts from Pisum sativum seedlings. It could be shown that three different glucosyltransferases are involved in the sequential glucosylation of flavonol aglycones such as kaempferol, quercetin and myrecitin. The partially purified flavonol 3-O-glucoside glucosyltransferase accepted only flavonol 3-O-monoglucosides forming the corresponding flavonol 3-O-diglucoside but was unable to glucosylate flavonol aglycones or diglucosides. The enzyme specifically attached glucose to the 2'-position of the kaempferol 3-O-glucose moiety. Although the enzyme could use TDP-glucose, UDP-glucose was the preferred donor with a threefold higher rate of glucose incorporation.
   follows step 2
6. quercetin 3-O-β-D-glucosyl-(1->2)-β-D-glucoside + UDP-β-L-rhamnose => quercetin 3-O-glucosyl-(1->2)-glucoside-7-O-rhamnoside + UDP + H+ (EC 2.4.1; RXN-14011)
   enzyme: quercetin 3-sophoroside 7-O-rhamnosyltransferase [Arabidopsis thaliana], encoded by UGT89C1 (AT1G06000); evidence: PMID 17314094. Note: Utilizing transcriptome coexpression analysis comparing the correlation of the expression of known flavonoid biosynthetic genes with candidate genes a potential glycosyltransferase gene was identified in Arabidopsis thaliana. The gene (UGT89C1/At1g06000) encoded a flavonol 7-O-rhamnosyltransferase which exclusively rhamnosylated the 7-position of flavonol mono- and diglucosides and could only utilize UDP-β-L-rhamnose as sugar donor. The molecular function of the flavonol 7-O-rhamnosyltransferase was confirmed through T-DNA mutants with an transcriptional blocked UGT89C1. The metabolic profile of the knock-out mutant lacked all typical rhamnosylated compounds usually dominating the Arabidopsis wildtyp. The full length cDNA encoding the flavonol 7-O-rhamnosyltransferase was recombinant expressed in Escherichia coli and characterized in terms of catalytic properties. The flavonol 7-O-rhamnosyltransferase was able to catalyze the formation of kaempferol-3-rhamnoside-7-rhamnoside from kaempferol-3-rhamnoside, kaempferol-3-glucoside-7-rhamnoside from kaempferol-3-glucoside, kaempferol-3-O-gentiobioside-7-O-rhamnoside from kaempferol-3-gentiobioside and kaempferol 3-O-rhamnosyl(1->2)glucoside-7-O-rhamnoside from kaempferol 3-O-β-D-glucosyl-(1->2)-glucoside. When quercetin mono- and diglucosides were used as substrates the flavonol 7-O-rhamnosyltransferase converted with lower efficiency quercetin 3-O-rhamnoside to quercetin-3-rhamnoside-7-rhamnoside and with high efficiency quercetin-3-glucoside to quercetin-3-O-glucoside-7-O-rhamnoside, quercetin 3-O-sophoroside to quercetin 3-O-rhamnosyl(1->2)glucoside-7-O-rhamnoside and quercetin-3-gentiobioside to quercetin 3-O-gentiobioside-7-O-rhamnoside. The flavonol 7-O-rhamnosyltransferase was highly expressed in floral buds but showed only a low expression in roots, stems and siliques. Whereas the kaempferol glycosides dominated in leaves, quercetin glycosides were more abundant in floral buds and flowers.
7. quercetin-3-O-β-D-glucoside + UDP-β-L-rhamnose => quercetin-3-O-glucoside-7-O-rhamnoside + UDP (EC 2.4.1; RXNQT-4161)
   enzyme: quercetin 3-glucoside 7-O-rhamnosyltransferase [Arabidopsis thaliana], encoded by UGT89C1 (AT1G06000); evidence: PMID 17314094. Note: Utilizing transcriptome coexpression analysis comparing the correlation of the expression of known flavonoid biosynthetic genes with candidate genes a potential glycosyltransferase gene was identified in Arabidopsis thaliana. The gene (UGT89C1/At1g06000) encoded a flavonol 7-O-rhamnosyltransferase which exclusively rhamnosylated the 7-position of flavonol mono- and diglucosides and could only utilize UDP-β-L-rhamnose as sugar donor. The molecular function of the flavonol 7-O-rhamnosyltransferase was confirmed through T-DNA mutants with an transcriptional blocked UGT89C1. The metabolic profile of the knock-out mutant lacked all typical rhamnosylated compounds usually dominating the Arabidopsis wildtyp. The full length cDNA encoding the flavonol 7-O-rhamnosyltransferase was recombinant expressed in Escherichia coli and characterized in terms of catalytic properties. The flavonol 7-O-rhamnosyltransferase was able to catalyze the formation of kaempferol-3-rhamnoside-7-rhamnoside from kaempferol-3-rhamnoside, kaempferol-3-glucoside-7-rhamnoside from kaempferol-3-glucoside, kaempferol-3-O-gentiobioside-7-O-rhamnoside from kaempferol-3-gentiobioside and kaempferol 3-O-rhamnosyl(1->2)glucoside-7-O-rhamnoside from kaempferol 3-O-β-D-glucosyl-(1->2)-glucoside. When quercetin mono- and diglucosides were used as substrates the flavonol 7-O-rhamnosyltransferase converted with lower efficiency quercetin 3-O-rhamnoside to quercetin-3-rhamnoside-7-rhamnoside and with high efficiency quercetin-3-glucoside to quercetin-3-O-glucoside-7-O-rhamnoside, quercetin 3-O-sophoroside to quercetin 3-O-rhamnosyl(1->2)glucoside-7-O-rhamnoside and quercetin-3-gentiobioside to quercetin 3-O-gentiobioside-7-O-rhamnoside. The flavonol 7-O-rhamnosyltransferase was highly expressed in floral buds but showed only a low expression in roots, stems and siliques. Whereas the kaempferol glycosides dominated in leaves, quercetin glycosides were more abundant in floral buds and flowers.
   follows step 2
8. quercetin + UDP-β-L-rhamnose => H+ + quercetin 3-O-rhamnoside + UDP (EC 2.4.1; RXN-8267)
   enzyme: flavonol-3-O-rhamnosyltransferase [Arabidopsis thaliana], encoded by UGT78D1 (AT1G30530); evidence: PMID 12900416. Note: Using a functional genomics approach to identify candidate genes in mutant lines of Arabidopsis lacking the commonly found flavonol-3-O-rhamnoside-7-O-rhamnosides, the cDNA encoding UDP-rhamnose:flavonol-3-O-rhamnosyltransferase (UGT78D1) was isolated from Arabidopsis thaliana. Its molecular function of attaching a rhamnosyl residue to the 3-O-position of the flavonols kaempferol and quercetin was confirmed by expressing and characterizing the recombinant protein in E. coli. The glycosylation pattern obtained from UGT78D1 mutants and the preference of the 7-O-glucosyltransferase (UGT73C6) for glycosides rather than flavonol aglycons indicates that the 3-O-rhamnosylation is the first step in forming the predominant flavonol diglycosides (flavonol 3-O-rhamnoside-7-O-rhamnoside, flavonol 3-O-rhamnoside-7-O-glucoside) present in Arabidopsis.
   follows step 1
9. quercetin 3-O-rhamnoside + UDP-β-L-rhamnose => quercetin-3,7-O-dirhamnoside + UDP + H+ (EC 2.4.1; RXNQT-4162)
   enzyme: quercetin 3-rhamnoside 7-O-rhamnosyltransferase [Arabidopsis thaliana], encoded by UGT89C1 (AT1G06000); evidence: PMID 17314094. Note: Utilizing transcriptome coexpression analysis comparing the correlation of the expression of known flavonoid biosynthetic genes with candidate genes a potential glycosyltransferase gene was identified in Arabidopsis thaliana. The gene (UGT89C1/At1g06000) encoded a flavonol 7-O-rhamnosyltransferase which exclusively rhamnosylated the 7-position of flavonol mono- and diglucosides and could only utilize UDP-β-L-rhamnose as sugar donor. The molecular function of the flavonol 7-O-rhamnosyltransferase was confirmed through T-DNA mutants with an transcriptional blocked UGT89C1. The metabolic profile of the knock-out mutant lacked all typical rhamnosylated compounds usually dominating the Arabidopsis wildtyp. The full length cDNA encoding the flavonol 7-O-rhamnosyltransferase was recombinant expressed in Escherichia coli and characterized in terms of catalytic properties. The flavonol 7-O-rhamnosyltransferase was able to catalyze the formation of kaempferol-3-rhamnoside-7-rhamnoside from kaempferol-3-rhamnoside, kaempferol-3-glucoside-7-rhamnoside from kaempferol-3-glucoside, kaempferol-3-O-gentiobioside-7-O-rhamnoside from kaempferol-3-gentiobioside and kaempferol 3-O-rhamnosyl(1->2)glucoside-7-O-rhamnoside from kaempferol 3-O-β-D-glucosyl-(1->2)-glucoside. When quercetin mono- and diglucosides were used as substrates the flavonol 7-O-rhamnosyltransferase converted with lower efficiency quercetin 3-O-rhamnoside to quercetin-3-rhamnoside-7-rhamnoside and with high efficiency quercetin-3-glucoside to quercetin-3-O-glucoside-7-O-rhamnoside, quercetin 3-O-sophoroside to quercetin 3-O-rhamnosyl(1->2)glucoside-7-O-rhamnoside and quercetin-3-gentiobioside to quercetin 3-O-gentiobioside-7-O-rhamnoside. The flavonol 7-O-rhamnosyltransferase was highly expressed in floral buds but showed only a low expression in roots, stems and siliques. Whereas the kaempferol glycosides dominated in leaves, quercetin glycosides were more abundant in floral buds and flowers.
10. UDP-α-D-glucose + quercetin-3-O-β-D-glucoside => quercetin 3,7-O-diglucoside + UDP (EC 2.4.1; RXN-8271)
   enzyme: quercetin-3-glucoside 7-O-glucosyltransferase [Allium cepa], encoded by UGT73G1; evidence: PMID 14568073. Note: A flavonol glucosyltransferase was isolated from the epidermis of yellow onions (Allium cepa) recombinantly expressed in Escherichia coli and biochemically characterized with regard to molecular function and catalytic properties. The quercetin-O-glucosyltransferase (UGT73G1) catalyzed the transglucosylation of a wider spectrum of flavonoids but expressing high regiospecificity towards the positions C-3 (C-ring), C-7 (A-ring) and C-4' (B-ring) forming mono- and diglucosides in the process. Within the scope of compounds tested and using quercetin as substrate the monoglucosides quercetin 4'-O-glucoside, quercetin-3-glucoside and quercetin 7-O-glucoside were formed together with the diglucosides quercetin 3,4'-O-diglucoside and quercetin 3,7-O-diglucoside. Quercetin-3-O-glucoside and quercetin 3,4'-O-diglucoside were the main products indicating the involvement of UGT73G1 in the biosynthesis of the predominant flavonol glucosides which occur in onion. The molecular weight of the protein determined by SDS-PAGE was between 52 and 54 kDa but was not further specified. When the recombinant UGT73G1 was incubated with quercetin-3-glucoside the main product was quercetin 3,4'-O-diglucoside and the minor product quercetin 3,7-O-diglucoside indicating that quercetin-3-glucoside is the major intermediate for the biosynthesis of both diglucosides.
   enzyme: quercetin-3-glucoside 7-O-glucosyltransferase [Allium cepa], encoded by UGT73J1; evidence: PMID 14568073. Note: A flavonol glucosyltransferase (UGT73J1) was isolated from the epidermis of yellow onions (Allium cepa) recombinantly expressed in Escherichia coli and biochemically characterized with regard to molecular function and catalytic properties. Within the range of the tested compounds the quercetin-O-glucosyltransferase catalyzed the transglucosylation of only one isoflavone substrate (FRAME:CPD-3141) forming genistin (minor product) and one flavonol substrate, i.e. quercetin-3-glucoside forming the diglucoside quercetin 3,7-O-diglucoside (major product) in the process. This underlines the high regiospecificity towards the C-7 (A-ring) position of the flavone/isoflavone molecules of the quercetin-7-O-glucosyltransferase. The main flavonol glucosides in onion are quercetin glucosides glucosylated in position 3 and 4' but other minor components glucosylated at C-7 (A-ring) also exist indicating the involvement of UGT73J1 in the formation of onion flavonol glucosides.
   enzyme: flavonol 7-O-glucosyltransferase [Arabidopsis thaliana], encoded by UGT73B2 (AT4G34135); evidence: PMID 14697269. Note: The cDNA encoding a flavonol 3-O-glucosyltransferase (AtGT-1) was isolated from Arabidopsis thaliana. Its molecular function of attaching glucose to the 3-O-position of the C-ring was confirmed as recombinant protein expressed in E. coli. However, although the enzyme preferred to glucosylate the 3-O-position of flavonols such as kaempferol, quercetin and isorhamnetin, flavonoids missing the 3-hydroxyl group such as the flavanones eriodictyol and naringenin or the flavones luteolin and apigenin were glucosylated with high efficiency at the 7-O-position of the A-ring. In contrary to the reported substrate specificity of this enzyme another author reported the characterization of an enzyme encoded by the same locus (At4g34135) that has been specific for the 7-O-position (A-ring) of flavonols, flavanones and flavones but also had a lower affinity to glucosylate the 3-O-position (C-ring) of kaempferol and quercetin, eventually also forming the flavonol 3,5-diglucosides. The reversed position preference of the two reported enzymes originating from the same locus remains to be validated but may reflect the low substrate specificity of that glucosyltransferase (UGT73B2). Additional information: The Arabidopsis locus At4g34135 consists of two splice variants (At4g34135.1 and At4g34135.2)
   follows step 2
11. UDP-α-D-glucose + quercetin 3-O-rhamnoside => quercetin 3-O-rhamnoside-7-O-glucoside + UDP (EC 2.4.1; RXN-8268)
   enzyme: flavonol-3-O-glycoside-7-O-glucosyltransferase [Arabidopsis thaliana], encoded by UGT73C6 (AT2G36790); evidence: PMID 12900416. Note: Using a functional genomics approach to identify candidate genes in mutant lines of Arabidopsis lacking the commonly found flavonol-3-O-rhamnoside-7-O-rhamnosides, the cDNA encoding UDP-glucose:flavonol-3-O-glycoside-7-O-glucosyltransferase (UGT73C6) was isolated from Arabidopsis thaliana. Its molecular function of attaching a glucosyl residue to the 7-O-position of the flavonols kaempferol, quercetin and their 3-O-glycoside derivatives was confirmed by expressing and characterizing the recombinant protein in E. coli. UGT73C6 expressed a 10 time higher specific activity towards kaempferol/quercetin 3-O-rhamnoside in comparison to the corresponding aglycones. The glycosylation pattern obtained from UGT78D1 mutants and the preference of the 7-O-glucosyltransferase (UGT73C6) for glycosides indicates that the 7-O-glucosylation is the second step in forming the predominant flavonol diglycosides (flavonol 3-O-rhamnoside-7-O-rhamnoside, flavonol 3-O-rhamnoside-7-O-glucoside) present in Arabidopsis.
   follows step 8
12. UDP-α-D-glucose + quercetin-3-O-β-D-glucoside => quercetin 3,5-O-diglucoside + UDP (EC 2.4.1; RXN-8265)
   no enzyme is linked to this step in the database
   follows step 2
[kaempferol glycoside biosynthesis (Arabidopsis)]
13. UDP-α-D-glucose + kaempferol => kaempferol 3-O-β-D-glucoside + UDP + H+ (EC 2.4.1.91; RXN1F-461)
   enzyme: kaempferol 3-O-glucosyltransferase [Rosa hybrid cultivar], encoded by UF3GT2. Note: A cDNA library derived from young, colored leaves of Rosa hybrid cultivar was employed to identify potential flavonol 3-O-glucosyltransferases using UF3GT fragments from Gentiana as a template. The resulting cDNA was recombinantly expressed in yeast and studied with regard to molecular function and biochemical properties. The recombinant flavonol 3-O-glucosyltransferase (UF3GT2) demonstrated a strict substrate affinity towards flavonol aglycones such as quercetin (100% relative activity), myricetin (43%) and kaempferol (42%) and did not glucosylate anthocyanins. The formed 3-O-glucosides, i.e. quercetin-3-glucoside, kaempferol-3-glucoside and myricetin 3-O-glucoside have been found in various rose cultivars. UF3GT2 transcripts were found especially at stage 3 of flower development (sepals open and petals are pink) and were co-expressed along with flavonol synthase indicating their involvement in flower pigmentation processes. Phylogenetic analysis also pointed towards an early gene duplication from UF3GT1 (anthocyanidin 3-O-glucosyltransferase; Rosa hybrid cultivar) before speciation.
   enzyme: kaempferol 3-O-glucosyltransferase [Citrus x paradisi], encoded by F3OGT; inhibited by Cu2+, diacetyl, tetranitromethane, UDP (allosteric), 2,4-dinitrobenzenesulfonyl chloride, 5,5'-dithio-bis-2-nitrobenzoate, 1-fluoro-2,4-dinitrobenzene, Fe2+, Zn2+, N-bromosuccinimide, diethylpyrocarbonate; evidence: PMID 19733370. Note: A flavonol glucosyltransferase in Citrus paradise was identified and cloned using primers of a homologue glucosyltransferase from Citrus sinensis. The cDNA was expressed in Escherichia coli and shown to encode a flavonol 3-O-glucosyltransferase (F3OGT) with affinity towards the flavonol aglycones quercetin, kaempferol and myricetin catalyzing the formation of the corresponding 3-O-glucosides, i.e. quercetin-3-glucoside, kaempferol-3-glucoside and myricetin 3-O-glucoside. All other tested substrates, i.e. flavanone, dihydroflavonols, flavone, isoflavone and anthocyanidine were not accepted. The flavonol 3-O-glucosyltransferase regiospecifically glucosylated the flavonol 3-O position of ring C but was shown to depend in enzyme activity on the hydroxylation pattern of the B-ring. O-methylated flavonols (B-ring) were not accepted at all and the hydroxyl 3',4'-position (quercetin) was favored over both 4' (kaempferol) and 3',4',5'-position (myricetin). Quercetin was preferred under non-limiting substrate conditions whereas the enzyme exhibited the highest enzyme efficiency (Kcat/Km) towards kaempferol indicating a more efficient substrate binding at the active site than the other tested flavonols. Using inhibitors which are known to modify certain amino acids the importance of cysteine, histidine, arginine, tryptophan, and tyrosine residues for enzymatic activity was emphasized.
   enzyme: UDP-glucose:kaempferol 3-O-beta-D-glucosyltransferase [Citrus x paradisi], encoded by FGT; evidence: PMID 19733370. Note: A cDNA clone was isolated from Citrus x paradisi. The cDNA encoded a protein that is 96% homologous to C.sinensis FGT. The enzyme catalyzed the glycosylation of flavonol aglycones a quercetin, kaempferol and myricetin. This enzyme does not glucosylate the anthocyanadin, cyanidin unlike many FGT's isolated from other species.
   enzyme: flavonol 3-O-glucosyltransferase [Arabidopsis thaliana], encoded by UGT73B2 (AT4G34135); evidence: PMID 14697269. Note: The cDNA encoding a flavonol 3-O-glucosyltransferase (AtGT-1) was isolated from Arabidopsis thaliana. Its molecular function of attaching glucose to the 3-O-position of the C-ring was confirmed as recombinant protein expressed in E. coli. However, although the enzyme preferred to glucosylate the 3-O-position of flavonols such as kaempferol, quercetin and isorhamnetin, flavonoids missing the 3-hydroxyl group such as the flavanones eriodictyol and naringenin or the flavones luteolin and apigenin were glucosylated with high efficiency at the 7-O-position of the A-ring. In contrary to the reported substrate specificity of this enzyme another author reported the characterization of an enzyme encoded by the same locus (At4g34135) that has been specific for the 7-O-position (A-ring) of flavonols, flavanones and flavones but also had a lower affinity to glucosylate the 3-O-position (C-ring) of kaempferol and quercetin, eventually also forming the flavonol 3,5-diglucosides. The reversed position preference of the two reported enzymes originating from the same locus remains to be validated but may reflect the low substrate specificity of that glucosyltransferase (UGT73B2). Additional information: The Arabidopsis locus At4g34135 consists of two splice variants (At4g34135.1 and At4g34135.2)
   enzyme: flavonol 3-O-glucosyltransferase [Pisum sativum], gene not recorded; inhibited by UDP (allosteric), UDP; evidence: PMID 160697, 6462109. Note: Glucosyltransferases involved in the production of flavonol triglucoside have been identified in crude enzyme extracts from Pisum sativum seedlings. It could be shown that three different glucosyltransferases are involved in the sequential glucosylation of flavonol aglycones such as kaempferol, quercetin and myrecitin. The partially purified kaempferol 3-O-glucosyltransferase accepted only flavonol aglycones forming the corresponding flavonol 3-O-monoglucoside but was unable to glucosylate resultant mono- or diglucoside. Although the enzyme could use TDP-glucose, UDP-glucose was the preferred donor with a threefold higher rate of glucose incorporation.
